Curated chemical-gene interactions, Comparative Toxicogenomics Database
Organism: Homo sapiens

The compound results in decreased expression of protein:
- ICAM1, IFNG, IL2RA, TNF, TNFRSF4 (PMID 12296857)

The compound results in increased expression of mRNA:
- CYP2B6, CYP3A4 (PMID 29356861)

The compound results in decreased activity of protein:
- ABCB11 (PMID 23956101)

The compound binds to protein:
- NR1I2 (PMID 29356861)

Interactions in context:
- the compound inhibits the reaction [Rifampin results in increased expression of ABCB1 mRNA] (PMID 29356861)
- the compound inhibits the reaction [Rifampin results in increased expression of AKR1B10 mRNA] (PMID 29356861)
- the compound inhibits the reaction [Rifampin results in increased expression of CYP2C8 mRNA] (PMID 29356861)
- the compound inhibits the reaction [Rifampin results in increased expression of EPHX1 mRNA] (PMID 29356861)
- the compound inhibits the reaction [Rifampin results in increased expression of FASN mRNA] (PMID 29356861)
- the compound inhibits the reaction [Rifampin promotes the reaction [NCOA1 protein binds to NR1I2 protein]] (PMID 29356861)
- the compound promotes the reaction [NCOA1 protein binds to NR1I2 protein] (PMID 29356861)
- the compound inhibits the reaction [Rifampin results in increased activity of NR1I2 protein] (PMID 29356861)
- the compound inhibits the reaction [T0901317 results in increased activity of NR1I2 protein] (PMID 29356861)
- the compound inhibits the reaction [Rifampin results in increased expression of UGT1A3 mRNA] (PMID 29356861)

Effects on cell and tissue processes:
- the compound results in increased apoptotic process, in Skin, T-Lymphocytes (PMID 15940147)
- the compound results in decreased cell population proliferation, in T-Lymphocytes (PMID 12296857)

Compound: pimecrolimus (MeSH C117268)
